Nkx3-1 (MGI:MGI:97352)
Organism: Mus musculus
Type: Gene Ontology causal activity model

Annotated activities:
- Nkx3-1 has DNA binding [PMID 10993896]
- Nkx3-1 has DNA-binding transcription factor activity [PMID 10993896]
- Nkx3-1 acts causally upstream of or within branching involved in prostate gland morphogenesis [PMID 10215624]
- Nkx3-1 acts causally upstream of or within positive regulation of DNA-templated transcription [PMID 10993896]
- Nkx3-1 acts causally upstream of or within negative regulation of epithelial cell proliferation involved in prostate gland development [PMID 11002344, PMID 11839815]
- Nkx3-1 acts causally upstream of or within epithelial cell proliferation involved in salivary gland morphogenesis [PMID 10906459]
- Nkx3-1 acts causally upstream of or within negative regulation of cell population proliferation [PMID 19258508]
- Nkx3-1 acts causally upstream of or within salivary gland development (results in development of minor salivary gland) [PMID 10906459]
- Nkx3-1 acts causally upstream of or within negative regulation of epithelial cell proliferation (occurs in palatine gland) [PMID 11002344]
- Nkx3-1 acts causally upstream of or within branching morphogenesis of an epithelial tube [PMID 11002344]
- Nkx3-1 acts causally upstream of or within negative regulation of insulin-like growth factor receptor signaling pathway [PMID 19258508]
- Nkx3-1 acts causally upstream of or within negative regulation of epithelial cell proliferation (occurs in prostate epithelium) [PMID 11002344]
- Nkx3-1 has protein binding; input Fem1b [PMID 18816836]
- Nkx3-1 has transcription factor binding [PMID 10993896]
Other statements:
- Nkx3-1 (located in nucleus (part of prostate epithelium; part of epithelial cell)) [PMID 15987773]